Glycerolipid/phospholipid pathway (acyl chain 32:1) (GP_C32_1_mouse_v4_lipids_2)
============================================================

LIPID MAPS Pathway Editor map (mouse macrophage lipidomics).

Glycerol-3-P => 1-acyl-PA; enzyme: Gpam
Glycerol-3-P => 2-acyl-PA; enzyme: Pnpla3
1-acyl-PA => PA(32:1); enzyme: Agpat6
2-acyl-PA => PA(32:1)
PA(32:1) => CDP-DAG; enzyme: Cds1
PI(32:1) => CDP-DAG; enzyme: Cdipt
CDP-DAG => GPGroP
GPGroP => PG(32:1)
PG(32:1) + CDP-DAG => Cardiolipin; enzyme: Cls
PA(32:1) => DG(14:0/18:1)_14:0; enzyme: Ppap2a
DG(14:0/18:1)_14:0 => PA(32:1); enzyme: Dgkz
DG(14:0/18:1)_14:0 + CDP-Choline => PC(32:1); enzyme: Chpt1
Choline-P => CDP-Choline; enzyme: Pcyt1a
Choline => Choline-P; enzyme: Chkb
PC(32:1) => Choline + PA(32:1); enzyme: Pld1
PE-(Me)2 => PC(32:1)
PE-Me => PE-(Me)2
PE(32:1) => PE-Me; enzyme: Pemt
CDP-Etn => PE(32:1)
Etn-P => CDP-Etn; enzyme: Pcyt2
PE(32:1) => 1-acyl-PE; enzyme: Pla2g1b
PC(32:1) => 1-acyl-PC; enzyme: Pla2g1b
PC(32:1) => PS(32:1); enzyme: Ptdss1
PE(32:1) => PS(32:1); enzyme: Ptdss2
PS(32:1) => PE(32:1); enzyme: Pisd
Etn => Etn-P; enzyme: Etnk1
PE(32:1) => PA(32:1); enzyme: Pld1